Fire Retardancy and Dielectric Strength of Cyclotriphosphazene Compounds with Schiff Base and Ester Linking Units Attached to the Electron-Withdrawing Side Arm
Fire Retardancy and Dielectric Strength of Cyclotriphosphazene Compounds with Schiff Base and Ester Linking Units Attached to the Electron-Withdrawing Side Arm. Siti Nur Khalidah Usri, et al. Polymers (Basel). 2022 Oct;14(20):4378. PMC9611927, S2

Synthesis pathway of intermediates 2 and 3.
